Causal activity model. Organism: Homo sapiens.

1. receptor ligand activity, enabled by ANGPT2 [PMID 17054925]
   input: TEK [PMID 16895971]
   part of: Tie signaling pathway (part of angiogenesis) [PMID 17054925]
   directly positively regulates (+) step 2 (TEK transmembrane receptor protein kinase activity) [PMID 17054925, PMID 22342979]

2. transmembrane receptor protein kinase activity, enabled by TEK [PMID 16895971]
   occurs in: plasma membrane (part of endothelial cell of lymphatic vessel) [PMID 16895971]
   part of: Tie signaling pathway (part of angiogenesis) [PMID 17054925, PMID 22342979]
   indirectly positively regulates (+) step 3 (AKT1 protein serine/threonine kinase activity) [PMID 22342979, PMID 28147277]

3. protein serine/threonine kinase activity, enabled by AKT1 [PMID 10983986]
   part of: phosphatidylinositol 3-kinase/protein kinase B signal transduction [PMID 28147277]

Gene products: AKT1, ANGPT2, TEK

Model: ANGPT2 promotes angiogenesis via TIE2 signaling in lymphatic endothelial cells (Human)